Tyrobp (TYRO protein tyrosine kinase binding protein)
Mus musculus, PhosphoSitePlus regulatory sites

Protein type: Cell surface; Membrane protein, integral
UniProt: O54885

Modified sites with a known effect (2):
- Y92 phosphorylation: IAETESPyQELQGQR | function: molecular association, regulation | protein binding: DOK3 (induced) | PMID 23962980
- Y103 phosphorylation: QGQRPEVySDLNTQR | function: molecular association, regulation | protein binding: DOK3 (induced) | PMID 23962980
